Regulated operon: ywsB
Organism: Bacillus subtilis 168
Source: DBTBS 4.1

Genes
Genes Synonyms Direction Genome position Function COG ID
ywsB
+ 3707144..3707680 COG3103T

Operon evidence: Genome analysis
Reference: Presecan E, et al. (1997), Genbank Z92953

Promoters

No Data

Terminator

Terminator sequence Absolute position Position from stop codon Free energy [kcal/mol] Downstream of
TGAGAGGGATTCCGCATAAATGCGGAATCCCTTTTATTATGAATTG
     >>>>>>>>>>>    <<<<<<<<<<<
3707687..3707712
7..32
-22.1
ywsB
